Regulon: FMN regulon
Species: Burkholderia glumae BGR1
Database: RegPrecise 3
Biological process: Riboflavin biosynthesis
Effector: Flavin mononucleotide
Regulator family: RF00050
Regulog: FMN - Burkholderia
Regulator type: RNA regulatory element
Size: 1 genes in 1 operons
Method: comparative genomics reconstruction; positions are relative to the first gene's start codon

Regulated operons:
- ribH. Element: CGAACGTTCTCAGGG... at -229 (score 97.8). Genes: ribH (bglu_2g11360): 6,7-dimethyl-8-ribityllumazine synthase (EC 2.5.1.9).
